Elongation factor P hydroxylase (epmC, b2326, UniProt P76938)

Organism: Escherichia coli K-12 MG1655
EC: 1.14.13.-
General function: post-translational protein modification
Specific function: Is involved in the final hydroxylation step of the post-translational modification of translation elongation factor P (EF-P) on 'Lys-34'. Acts after beta-lysylation of 'Lys-34' by EpmA and EpmB. EpmC adds an oxygen atom to the C5 position of 'Lys-34' and does not modify the added beta-lysine.

Gene Ontology:
Function: monooxygenase activity; oxidoreductase activity, acting on paired donors, with incorporation or reduction of molecular oxygen, NAD(P)H as one donor, and incorporation of one atom of oxygen; peptidyl-lysine hydroxylation involved in bacterial-type EF-P lysine modification; post-translational protein modification